Drug: Glimepiride and rosiglitazone maleate
KEGG drug D10251
Also called: Avandaryl (TN)

Properties:
* Component: Glimepiride, Rosiglitazone maleate

Efficacy:
* Antidiabetic

Classification:
* Anatomical Therapeutic Chemical (ATC) classification > A ALIMENTARY TRACT AND METABOLISM > A10 DRUGS USED IN DIABETES > A10B BLOOD GLUCOSE LOWERING DRUGS, EXCL. INSULINS > A10BD Combinations of oral blood glucose lowering drugs > A10BD04 Glimepiride and rosiglitazone

Comment:
* ATC code: A10BD04

Cross-references:
* PubChem: 163312282
